p-Dimethylaminoazobenzene
Homo sapiens, Comparative Toxicogenomics Database, MeSH D004124

Effects on cell and tissue processes:
- p-Dimethylaminoazobenzene results in increased negative regulation of cell population proliferation, in Brain, Cell Line, Tumor (PMID 36874201)
